Estradiol (part 35 of 36)
Homo sapiens, Comparative Toxicogenomics Database, MeSH D004958

- [[[Tamoxifen results in increased negative regulation of response to drug] which results in decreased susceptibility to Tamoxifen] which affects the susceptibility to G36 compound] inhibits the reaction [[[[Tamoxifen results in increased negative regulation of response to drug] which results in decreased susceptibility to Tamoxifen] which affects the susceptibility to Estradiol] which results in increased expression of CDH2 mRNA], in MCF-7 Cells (PMID 34821461)
- [[[Tamoxifen results in increased negative regulation of response to drug] which results in decreased susceptibility to Tamoxifen] which affects the susceptibility to G36 compound] inhibits the reaction [[[[Tamoxifen results in increased negative regulation of response to drug] which results in decreased susceptibility to Tamoxifen] which affects the susceptibility to Estradiol] which results in increased expression of ESR1 mRNA alternative form], in MCF-7 Cells (PMID 34821461)
- [[[Tamoxifen results in increased negative regulation of response to drug] which results in decreased susceptibility to Tamoxifen] which affects the susceptibility to G36 compound] inhibits the reaction [[[[Tamoxifen results in increased negative regulation of response to drug] which results in decreased susceptibility to Tamoxifen] which affects the susceptibility to Estradiol] which results in increased expression of ESR1 protein alternative form], in MCF-7 Cells (PMID 34821461)
- [[[Tamoxifen results in increased negative regulation of response to drug] which results in decreased susceptibility to Tamoxifen] which affects the susceptibility to G36 compound] inhibits the reaction [[[[Tamoxifen results in increased negative regulation of response to drug] which results in decreased susceptibility to Tamoxifen] which affects the susceptibility to Estradiol] which results in increased expression of GPER1 mRNA], in MCF-7 Cells (PMID 34821461)
- [[[Tamoxifen results in increased negative regulation of response to drug] which results in decreased susceptibility to Tamoxifen] which affects the susceptibility to G36 compound] inhibits the reaction [[[[Tamoxifen results in increased negative regulation of response to drug] which results in decreased susceptibility to Tamoxifen] which affects the susceptibility to Estradiol] which results in increased expression of GPER1 protein], in MCF-7 Cells (PMID 34821461)
- [[[Tamoxifen results in increased negative regulation of response to drug] which results in decreased susceptibility to Tamoxifen] which affects the susceptibility to G36 compound] inhibits the reaction [[[[Tamoxifen results in increased negative regulation of response to drug] which results in decreased susceptibility to Tamoxifen] which affects the susceptibility to Estradiol] which results in increased expression of MMP2 mRNA], in MCF-7 Cells (PMID 34821461)
- [[[Tamoxifen results in increased negative regulation of response to drug] which results in decreased susceptibility to Tamoxifen] which affects the susceptibility to G36 compound] inhibits the reaction [[[[Tamoxifen results in increased negative regulation of response to drug] which results in decreased susceptibility to Tamoxifen] which affects the susceptibility to Estradiol] which results in increased expression of MMP9 mRNA], in MCF-7 Cells (PMID 34821461)
- [[[Tamoxifen results in increased negative regulation of response to drug] which results in decreased susceptibility to Tamoxifen] which affects the susceptibility to G36 compound] inhibits the reaction [[[[Tamoxifen results in increased negative regulation of response to drug] which results in decreased susceptibility to Tamoxifen] which affects the susceptibility to Estradiol] which results in increased phosphorylation of MAPK1 protein], in MCF-7 Cells (PMID 34821461)
- [[[Tamoxifen results in increased negative regulation of response to drug] which results in decreased susceptibility to Tamoxifen] which affects the susceptibility to G36 compound] inhibits the reaction [[[[Tamoxifen results in increased negative regulation of response to drug] which results in decreased susceptibility to Tamoxifen] which affects the susceptibility to Estradiol] which results in increased phosphorylation of MAPK3 protein], in MCF-7 Cells (PMID 34821461)
- [[[Tamoxifen results in increased negative regulation of response to drug] which results in decreased susceptibility to Tamoxifen] which affects the susceptibility to G36 compound] inhibits the reaction [[[[Tamoxifen results in increased negative regulation of response to drug] which results in decreased susceptibility to Tamoxifen] which affects the susceptibility to Estradiol] which results in increased positive regulation of cell migration], in MCF-7 Cells (PMID 34821461)
- [[[Tamoxifen results in increased negative regulation of response to drug] which results in decreased susceptibility to Tamoxifen] which affects the susceptibility to G36 compound] inhibits the reaction [[[[Tamoxifen results in increased negative regulation of response to drug] which results in decreased susceptibility to Tamoxifen] which affects the susceptibility to Estradiol] which results in increased positive regulation of cell population proliferation], in MCF-7 Cells (PMID 34821461)
- [[[Tamoxifen results in increased negative regulation of response to drug] which results in decreased susceptibility to Tamoxifen] which affects the susceptibility to G36 compound] inhibits the reaction [[[[Tamoxifen results in increased negative regulation of response to drug] which results in decreased susceptibility to Tamoxifen] which affects the susceptibility to Estradiol] which results in increased positive regulation of G1/S transition of mitotic cell cycle], in MCF-7 Cells (PMID 34821461)
- [Clotrimazole results in increased negative regulation of steroid hormone biosynthetic process] which results in decreased abundance of Estradiol, in Adrenal Cortex, Cell Line, Tumor (PMID 31330226)
- [Duloxetine Hydrochloride results in increased negative regulation of steroid hormone biosynthetic process] which results in decreased abundance of Estradiol, in Adrenal Cortex, Cell Line, Tumor (PMID 29100959)
- [Tramadol results in increased negative regulation of steroid hormone biosynthetic process] which results in decreased abundance of Estradiol, in Adrenal Cortex, Cell Line, Tumor (PMID 29100959)
- [Venlafaxine Hydrochloride results in increased negative regulation of steroid hormone biosynthetic process] which results in decreased abundance of Estradiol, in Adrenal Cortex, Cell Line, Tumor (PMID 29100959)
- Estradiol results in decreased neuron projection arborization, in Neural Stem Cells, Cell Line (PMID 27903287)
- Estradiol results in decreased neuron projection extension, in Neural Stem Cells, Cell Line (PMID 27903287)
- Estradiol results in increased nuclear estrogen receptor activity (PMID 27481073)
- Estradiol inhibits the reaction [Hydrogen Peroxide results in decreased nuclear membrane organization], in MCF-7 Cells (PMID 25280774)
- Estradiol results in increased nuclear receptor activity, in MCF-7 Cells (PMID 29945225)
- 3,4',5-trimethoxystilbene inhibits the reaction [Estradiol results in increased positive regulation of alkaline phosphatase activity], in Endometrium, Cell Line, Tumor (PMID 27159630)
- Estradiol results in increased positive regulation of alkaline phosphatase activity, in Endometrium, Cell Line, Tumor (PMID 27159630, 27401186, 31225646)
- Fulvestrant inhibits the reaction [Estradiol results in increased positive regulation of alkaline phosphatase activity], in Endometrium, Cell Line, Tumor (PMID 27401186)
- Resveratrol analog inhibits the reaction [Estradiol results in increased positive regulation of alkaline phosphatase activity], in Endometrium, Cell Line, Tumor (PMID 27159630)
- Resveratrol inhibits the reaction [Estradiol results in increased positive regulation of alkaline phosphatase activity], in Endometrium, Cell Line, Tumor (PMID 27159630)
- Tamoxifen inhibits the reaction [Estradiol results in increased positive regulation of alkaline phosphatase activity], in Endometrium, Cell Line, Tumor (PMID 27159630)
- [ESR1 protein results in increased susceptibility to Estradiol] which results in increased positive regulation of apoptotic process, in Hepatocytes, Cell Line, Tumor (PMID 29134746)
- Fulvestrant inhibits the reaction [[ESR1 protein results in increased susceptibility to Estradiol] which results in increased positive regulation of apoptotic process], in Hepatocytes, Cell Line, Tumor (PMID 29134746)
- Melatonin inhibits the reaction [[ESR1 protein results in increased susceptibility to Estradiol] which results in increased positive regulation of apoptotic process], in Hepatocytes, Cell Line, Tumor (PMID 29134746)
- 4-(6-bromo-1,3-benzodioxol-5-yl)-3a,4,5,9b-3H-cyclopenta(c)quinoline inhibits the reaction [Estradiol affects positive regulation of cell-matrix adhesion], in MCF-7 Cells (PMID 24440569)
- acetylleucyl-leucyl-norleucinal inhibits the reaction [Estradiol affects positive regulation of cell-matrix adhesion], in MCF-7 Cells (PMID 24440569)
- calpeptin inhibits the reaction [Estradiol affects positive regulation of cell-matrix adhesion], in MCF-7 Cells (PMID 24440569)
- Estradiol affects positive regulation of cell-matrix adhesion, in MCF-7 Cells (PMID 24440569)
- GPER1 protein affects the reaction [Estradiol affects positive regulation of cell-matrix adhesion], in MCF-7 Cells (PMID 24440569)
- 3,3'-diindolylmethane inhibits the reaction [Estradiol results in increased positive regulation of cell migration], in MCF-7 Cells (PMID 28844962)
- AG 1879 inhibits the reaction [Estradiol results in increased positive regulation of cell migration], in Hepatocytes, Cell Line, Tumor (PMID 35044086)
- ESR1 protein alternative form promotes the reaction [Estradiol results in increased positive regulation of cell migration], in Hepatocytes, Cell Line, Tumor (PMID 35044086)
- ESR1 protein promotes the reaction [Estradiol results in increased positive regulation of cell migration], in Breast, Fibroblasts, Cells, Cultured (PMID 25616260)
- Estradiol results in increased positive regulation of cell migration, in Breast, Fibroblasts, Cells, Cultured (PMID 25616260)
- Estradiol results in increased positive regulation of cell migration, in Ovary, Cell Line, Tumor (PMID 25690688, 26344002)
- Estradiol results in increased positive regulation of cell migration, in MCF-7 Cells (PMID 27539251, 28844962)
- Estradiol results in increased positive regulation of cell migration, in Hepatocytes, Cell Line, Tumor (PMID 35044086)
- Estradiol results in increased positive regulation of cell migration, in A549 Cells (PMID 35500753)
- Fulvestrant inhibits the reaction [Estradiol results in increased positive regulation of cell migration], in Ovary, Cell Line, Tumor (PMID 25690688, 26344002)
- Fulvestrant inhibits the reaction [Estradiol results in increased positive regulation of cell migration], in MCF-7 Cells (PMID 27539251, 28844962)
- GPER1 protein promotes the reaction [Estradiol results in increased positive regulation of cell migration], in Breast, Fibroblasts, Cells, Cultured (PMID 25616260)
- plerixafor inhibits the reaction [Estradiol results in increased positive regulation of cell migration], in MCF-7 Cells (PMID 28844962)
- SLC26A6 protein inhibits the reaction [Estradiol results in increased positive regulation of cell migration], in A549 Cells (PMID 35500753)
- 1,3-bis(4-hydroxyphenyl)-4-methyl-5-(4-(2-piperidinylethoxy)phenol)-1H-pyrazole inhibits the reaction [Estradiol results in increased positive regulation of cell population proliferation], in MCF-7 Cells (PMID 28965971)
- 2-(2-amino-3-methoxyphenyl)-4H-1-benzopyran-4-one inhibits the reaction [Estradiol results in increased positive regulation of cell population proliferation], in Ovary, Cell Line, Tumor (PMID 25616260)
- 3,3'-diindolylmethane inhibits the reaction [Estradiol results in increased positive regulation of cell population proliferation], in MCF-7 Cells (PMID 28844962)
- ADIPOQ protein inhibits the reaction [Estradiol results in increased positive regulation of cell population proliferation], in Ovary, Cell Line, Tumor (PMID 29603059)
- afimoxifene inhibits the reaction [Estradiol results in increased positive regulation of cell population proliferation], in Bile Ducts, Intrahepatic, Cell Line, Tumor (PMID 29890199)
- afimoxifene inhibits the reaction [Estradiol results in increased positive regulation of cell population proliferation], in MCF-7 Cells (PMID 33769548)
- cypermethrin inhibits the reaction [Estradiol results in increased positive regulation of cell population proliferation], in MCF-7 Cells (PMID 28531659)
- deoxynivalenol inhibits the reaction [Estradiol results in increased positive regulation of cell population proliferation], in MCF-7 Cells (PMID 35588983)
- ESR1 protein promotes the reaction [Estradiol results in increased positive regulation of cell population proliferation], in Ovary, Cell Line, Tumor (PMID 25616260)
- [ESR1 protein results in increased susceptibility to Estradiol] inhibits the reaction [Fenofibrate results in increased positive regulation of cell population proliferation], in Hepatocytes, Cell Line, Tumor (PMID 29134746)
- [ESR1 protein results in increased susceptibility to Estradiol] which results in increased positive regulation of cell population proliferation, in Bile Ducts, Intrahepatic, Cell Line, Tumor (PMID 29890199)
- Estradiol affects positive regulation of cell population proliferation, in Ovary, Cell Line, Tumor (PMID 23810794)
- [Estradiol co-treated with Diethylstilbestrol co-treated with 4-nonylphenol] results in increased positive regulation of cell population proliferation, in MCF-7 Cells (PMID 29783106)
- [Estradiol co-treated with Estriol co-treated with 4-tert-octylphenol co-treated with bisphenol A] results in increased positive regulation of cell population proliferation, in MCF-7 Cells (PMID 29783106)
- [Estradiol co-treated with Estrone co-treated with Estradiol co-treated with 4-tert-octylphenol co-treated with 4-nonylphenol] results in increased positive regulation of cell population proliferation, in MCF-7 Cells (PMID 29783106)
- [Estradiol co-treated with Estrone co-treated with Ethinyl Estradiol co-treated with Estriol co-treated with Diethylstilbestrol co-treated with Estradiol co-treated with 4-tert-octylphenol co-treated with 4-nonylphenol co-treated with bisphenol A] results in increased positive regulation of cell population proliferation, in MCF-7 Cells (PMID 29783106)
- [Estradiol co-treated with Estrone co-treated with Ethinyl Estradiol co-treated with Estriol co-treated with Diethylstilbestrol] results in increased positive regulation of cell population proliferation, in MCF-7 Cells (PMID 29783106)
- [Estradiol co-treated with Ethinyl Estradiol co-treated with Estradiol co-treated with bisphenol A] results in increased positive regulation of cell population proliferation, in MCF-7 Cells (PMID 29783106)
- Estradiol results in decreased positive regulation of cell population proliferation, in Neural Stem Cells, Cell Line (PMID 27903287)
- Estradiol results in increased positive regulation of cell population proliferation, in Ovary, Cell Line, Tumor (PMID 25616260, 26344002, 26877835)
- Estradiol results in increased positive regulation of cell population proliferation, in Breast, Cell Line, Tumor (PMID 25661160)
- Estradiol results in increased positive regulation of cell population proliferation, in Endometrium, Cell Line, Tumor (PMID 26079056, 27401186)
- Estradiol results in increased positive regulation of cell population proliferation, in MCF-7 Cells (PMID 25933419, 26979758, 27159275)
- Estradiol results in increased positive regulation of cell population proliferation, in Lung, Cell Line, Tumor (PMID 27071941)
- Estradiol results in increased positive regulation of cell population proliferation, in Mammary Glands, Human, Cell Line, Tumor (PMID 28396216, 32105160)
- Estradiol results in increased positive regulation of cell population proliferation, in MCF-7 Cells, Spheroids, Cellular (PMID 27551335)
- Estradiol results in increased positive regulation of cell population proliferation, in Mammary Glands, Human, MCF-7 Cells (PMID 29074358)
- Estradiol results in increased positive regulation of cell population proliferation, in Bile Ducts, Intrahepatic, Cell Line, Tumor (PMID 29890199)
- Estradiol results in increased positive regulation of cell population proliferation, in Embryo, Mammalian, Placenta, Chorionic Villi, Cell Line, Transformed (PMID 34270681)
- [Estriol co-treated with Diethylstilbestrol co-treated with Estradiol co-treated with 4-tert-octylphenol] results in increased positive regulation of cell population proliferation, in MCF-7 Cells (PMID 29783106)
- [Estrone co-treated with Diethylstilbestrol co-treated with Estradiol co-treated with bisphenol A] results in increased positive regulation of cell population proliferation, in MCF-7 Cells (PMID 29783106)
- [Ethinyl Estradiol co-treated with Estriol co-treated with Estradiol co-treated with 4-nonylphenol] results in increased positive regulation of cell population proliferation, in MCF-7 Cells (PMID 29783106)
- fipronil inhibits the reaction [Estradiol results in increased positive regulation of cell population proliferation], in MCF-7 Cells (PMID 28531659)
- [Fulvestrant co-treated with Resveratrol] inhibits the reaction [Estradiol affects positive regulation of cell population proliferation], in Ovary, Cell Line, Tumor (PMID 23810794)
- Fulvestrant inhibits the reaction [Estradiol affects positive regulation of cell population proliferation], in Ovary, Cell Line, Tumor (PMID 23810794)
- Fulvestrant inhibits the reaction [Estradiol results in increased positive regulation of cell population proliferation], in Ovary, Cell Line, Tumor (PMID 26344002, 26877835)
- Fulvestrant inhibits the reaction [Estradiol results in increased positive regulation of cell population proliferation], in MCF-7 Cells (PMID 26979758, 27539251, 28844962)
- Fulvestrant inhibits the reaction [Estradiol results in increased positive regulation of cell population proliferation], in Lung, Cell Line, Tumor (PMID 27071941)
- Fulvestrant inhibits the reaction [Estradiol results in increased positive regulation of cell population proliferation], in Mammary Glands, Human, MCF-7 Cells (PMID 29074358)
- GPER1 protein promotes the reaction [Estradiol results in increased positive regulation of cell population proliferation], in Ovary, Cell Line, Tumor (PMID 25616260)
- Heptachlor inhibits the reaction [Estradiol results in increased positive regulation of cell population proliferation], in MCF-7 Cells (PMID 28531659)
- hexabromocyclododecane inhibits the reaction [Estradiol results in increased positive regulation of cell population proliferation], in MCF-7 Cells (PMID 26979758)
- Melatonin inhibits the reaction [Estradiol results in increased positive regulation of cell population proliferation], in MCF-7 Cells, Spheroids, Cellular (PMID 27551335)
- Mitotane inhibits the reaction [Estradiol results in increased positive regulation of cell population proliferation], in MCF-7 Cells (PMID 28531659)
- o,p'-DDT inhibits the reaction [Estradiol results in increased positive regulation of cell population proliferation], in MCF-7 Cells (PMID 28531659)
- Plant Extracts inhibits the reaction [Estradiol results in increased positive regulation of cell population proliferation], in MCF-7 Cells (PMID 28351770)
- Polystyrenes promotes the reaction [Estradiol results in increased positive regulation of cell population proliferation], in MCF-7 Cells (PMID 38381479)
- [Resveratrol co-treated with pterostilbene] promotes the reaction [Estradiol results in increased positive regulation of cell population proliferation], in Mammary Glands, Human, Cell Line, Tumor (PMID 27159275)
- Resveratrol inhibits the reaction [Estradiol affects positive regulation of cell population proliferation], in Ovary, Cell Line, Tumor (PMID 23810794)
- RTKI cpd inhibits the reaction [Estradiol results in increased positive regulation of cell population proliferation], in Ovary, Cell Line, Tumor (PMID 25616260)
- Silver inhibits the reaction [Estradiol results in increased positive regulation of cell population proliferation], in Mammary Glands, Human, MCF-7 Cells (PMID 29074358)
- tetrabromobisphenol A inhibits the reaction [Estradiol results in increased positive regulation of cell population proliferation], in MCF-7 Cells (PMID 26979758)
- tributyl phosphate inhibits the reaction [Estradiol results in increased positive regulation of cell population proliferation], in MCF-7 Cells (PMID 26979758)
- tris(1,3-dichloro-2-propyl)phosphate inhibits the reaction [Estradiol results in increased positive regulation of cell population proliferation], in MCF-7 Cells (PMID 26979758)
- tris(2,3-dibromopropyl)isocyanurate inhibits the reaction [Estradiol results in increased positive regulation of cell population proliferation], in MCF-7 Cells (PMID 26979758)
- tris(2-butoxyethyl) phosphate inhibits the reaction [Estradiol results in increased positive regulation of cell population proliferation], in MCF-7 Cells (PMID 26979758)
- tris(chloroethyl)phosphate inhibits the reaction [Estradiol results in increased positive regulation of cell population proliferation], in MCF-7 Cells (PMID 26979758)
- Estradiol results in increased positive regulation of DNA biosynthetic process, in MCF-7 Cells (PMID 28965971)
- Estradiol results in increased positive regulation of epithelial cell proliferation, in Mammary Glands, Human, Cell Line, Tumor (PMID 31939680)
- 3,3'-diindolylmethane inhibits the reaction [Estradiol results in increased positive regulation of epithelial to mesenchymal transition], in MCF-7 Cells, Heterografts (PMID 28844962)
- AG 1879 inhibits the reaction [Estradiol results in increased positive regulation of epithelial to mesenchymal transition], in Hepatocytes, Cell Line, Tumor (PMID 35044086)
- ESR1 protein alternative form promotes the reaction [Estradiol results in increased positive regulation of epithelial to mesenchymal transition], in Hepatocytes, Cell Line, Tumor (PMID 35044086)
- Estradiol results in increased positive regulation of epithelial to mesenchymal transition, in MCF-7 Cells, Heterografts (PMID 28844962)
- Estradiol results in increased positive regulation of epithelial to mesenchymal transition, in Hepatocytes, Cell Line, Tumor (PMID 35044086)
- Fulvestrant inhibits the reaction [Estradiol results in increased positive regulation of epithelial to mesenchymal transition], in MCF-7 Cells (PMID 28844962)
- plerixafor inhibits the reaction [Estradiol results in increased positive regulation of epithelial to mesenchymal transition], in MCF-7 Cells (PMID 28844962)
- 2-(2-amino-3-methoxyphenyl)-4H-1-benzopyran-4-one inhibits the reaction [Estradiol results in increased positive regulation of ERK1 and ERK2 cascade], in Ovary, Cell Line, Tumor (PMID 25616260)
- 2-(2-amino-3-methoxyphenyl)-4H-1-benzopyran-4-one inhibits the reaction [Estradiol results in increased positive regulation of ERK1 and ERK2 cascade], in Lung, Cell Line, Tumor (PMID 27071941)
- 4-(2-phenyl-5,7-bis(trifluoromethyl)pyrazolo(1,5-a)pyrimidin-3-yl)phenol inhibits the reaction [Estradiol results in increased positive regulation of ERK1 and ERK2 cascade], in Lung, Cell Line, Tumor (PMID 27071941)
- 4-(6-bromo-1,3-benzodioxol-5-yl)-3a,4,5,9b-3H-cyclopenta(c)quinoline inhibits the reaction [Estradiol results in increased positive regulation of ERK1 and ERK2 cascade], in Lung, Cell Line, Tumor (PMID 27071941)
- AG 1879 inhibits the reaction [Estradiol results in increased positive regulation of ERK1 and ERK2 cascade], in Lung, Cell Line, Tumor (PMID 27071941)
- allyl sulfide inhibits the reaction [Estradiol results in increased positive regulation of ERK1 and ERK2 cascade], in Liver, Hepatocytes, Cell Line, Tumor (PMID 34724321)
- ESR1 protein alternative form promotes the reaction [allyl sulfide inhibits the reaction [Estradiol results in increased positive regulation of ERK1 and ERK2 cascade]], in Liver, Hepatocytes, Cell Line, Tumor (PMID 34724321)
- ESR1 protein alternative form promotes the reaction [Estradiol results in increased positive regulation of ERK1 and ERK2 cascade], in Liver, Hepatocytes, Cell Line, Tumor (PMID 34724321)
- ESR1 protein alternative form promotes the reaction [MK 2206 inhibits the reaction [Estradiol results in increased positive regulation of ERK1 and ERK2 cascade]], in Liver, Hepatocytes, Cell Line, Tumor (PMID 34724321)
- ESR1 protein alternative form promotes the reaction [RTKI cpd inhibits the reaction [Estradiol results in increased positive regulation of ERK1 and ERK2 cascade]], in Liver, Hepatocytes, Cell Line, Tumor (PMID 34724321)
- Estradiol results in increased positive regulation of ERK1 and ERK2 cascade, in MCF-7 Cells (PMID 26253279)
- Estradiol results in increased positive regulation of ERK1 and ERK2 cascade, in Mammary Glands, Human, Epithelial Cells, Cell Line (PMID 26253279)
- Estradiol results in increased positive regulation of ERK1 and ERK2 cascade, in Lung, Cell Line, Tumor (PMID 27071941)
- Estradiol results in increased positive regulation of ERK1 and ERK2 cascade, in Liver, Hepatocytes, Cell Line, Tumor (PMID 34724321)
- Fulvestrant inhibits the reaction [Estradiol results in increased positive regulation of ERK1 and ERK2 cascade], in Ovary, Cell Line, Tumor (PMID 25616260)
- Fulvestrant inhibits the reaction [Estradiol results in increased positive regulation of ERK1 and ERK2 cascade], in Lung, Cell Line, Tumor (PMID 27071941)
- MK 2206 inhibits the reaction [Estradiol results in increased positive regulation of ERK1 and ERK2 cascade], in Liver, Hepatocytes, Cell Line, Tumor (PMID 34724321)
- Pertussis Toxin inhibits the reaction [Estradiol results in increased positive regulation of ERK1 and ERK2 cascade], in Lung, Cell Line, Tumor (PMID 27071941)
- RTKI cpd inhibits the reaction [Estradiol results in increased positive regulation of ERK1 and ERK2 cascade], in Ovary, Cell Line, Tumor (PMID 25616260)
- RTKI cpd inhibits the reaction [Estradiol results in increased positive regulation of ERK1 and ERK2 cascade], in Lung, Cell Line, Tumor (PMID 27071941)
- RTKI cpd inhibits the reaction [Estradiol results in increased positive regulation of ERK1 and ERK2 cascade], in Liver, Hepatocytes, Cell Line, Tumor (PMID 34724321)
- [[IMOL S-140 co-treated with triphenyl phosphate co-treated with tris(chloroethyl)phosphate co-treated with diphenylcresyl phosphate co-treated with tert-butylphenyl diphenyl phosphate co-treated with tri-xylenyl phosphate] results in increased positive regulation of estradiol secretion] which results in increased secretion of Estradiol, in Granulosa Cells, Cell Line, Tumor, Lipid Droplets (PMID 38603619)
- [Organophosphates results in increased positive regulation of estradiol secretion] which results in increased secretion of Estradiol, in Granulosa Cells, Cell Line, Tumor (PMID 38603619)
- [[tris(2-butoxyethyl) phosphate co-treated with tri-(2-chloroisopropyl)phosphate co-treated with tris(1,3-dichloro-2-propyl)phosphate co-treated with santicizer 148 co-treated with 2-ethylhexyldiphenylphosphate co-treated with tributyl phosphate] results in increased positive regulation of estradiol secretion] which results in increased abundance of Estradiol, in Granulosa Cells, Cell Line, Tumor (PMID 38603619)
- [1,4-cyclohexanedimethanol results in increased positive regulation of estrogen biosynthetic process] which results in increased abundance of Estradiol, in Adrenal Cortex, Cell Line, Tumor (PMID 26289545)
- Aminoglutethimide inhibits the reaction [[Colforsin results in increased positive regulation of estrogen biosynthetic process] which results in increased abundance of Estradiol], in Adrenal Cortex, Cell Line, Tumor (PMID 16935330)
- [Aminoglutethimide results in decreased positive regulation of estrogen biosynthetic process] which results in decreased abundance of Estradiol, in Adrenal Cortex, Cell Line, Tumor (PMID 16935330)
- [bisphenol A results in decreased positive regulation of estrogen biosynthetic process] which results in decreased chemical synthesis of Estradiol, in Granulosa Cells, Cells, Cultured (PMID 27112698)
- [Colforsin results in increased positive regulation of estrogen biosynthetic process] which results in increased abundance of Estradiol, in Adrenal Cortex, Cell Line, Tumor (PMID 16935330, 29100959)
- [Colforsin results in increased positive regulation of estrogen biosynthetic process] which results in increased chemical synthesis of Estradiol, in Adrenal Cortex, Cell Line, Tumor (PMID 29421333)
- [Colforsin results in increased positive regulation of estrogen biosynthetic process] which results in increased secretion of Estradiol, in Adrenal Cortex, Cell Line, Tumor (PMID 29501854)
- [Fluoxetine results in increased positive regulation of estrogen biosynthetic process] which results in increased secretion of Estradiol, in Adrenal Cortex, Cell Line, Tumor (PMID 29151792)
- [Ketoconazole results in decreased positive regulation of estrogen biosynthetic process] which results in decreased abundance of Estradiol, in Adrenal Cortex, Cell Line, Tumor (PMID 16935330)
- Metyrapone inhibits the reaction [[Colforsin results in increased positive regulation of estrogen biosynthetic process] which results in increased abundance of Estradiol], in Adrenal Cortex, Cell Line, Tumor (PMID 16935330)
